KLHL4 (Homo sapiens): relations recorded in Comparative Toxicogenomics Database
Gene-to-gene relations here were derived automatically, often by joining two papers through a shared chemical. They need not mean that one gene acts on the other.

KLHL4 has its expression controlled by NOG [PMID 27188386]; TGFB1 [PMID 30165855].
KLHL4 has its state changed by CXCL8 [PMID 25435355, 28238931]; HSPA1A [PMID 25435355, 31730894].
KLHL4 is affected by 17beta-estradiol [PMID 30165855]; 2,3,7,8-tetrachlorodibenzodioxine [PMID 20106945, 21296121, 34747641]; Copper [PMID 20971185]; N(alpha)-methyl-L-tryptophan [PMID 31054353]; N-methyl-4-phenylpyridinium [PMID 24810058]; S-(1,2-dichlorovinyl)-L-cysteine [PMID 35811015]; Vitamin E [PMID 19244175]; aflatoxin B1 [PMID 20106945, 27153756]; benzo[a]pyrene [PMID 20106945, 22300585, 25435355, 27901495, 32234424, 32417428]; bis(2-ethylhexyl) phthalate [PMID 31163220]; carbamazepine [PMID 25979313]; cisplatin [PMID 27392435]; cobalt dichloride [PMID 19320972]; cyclosporin A [PMID 20106945]; dorsomorphin [PMID 27188386]; doxorubicin [PMID 29803840]; ethanol [PMID 23378141]; folic acid [PMID 23378141]; levonorgestrel [PMID 19074003]; lipopolysaccharide [PMID 35811015]; mercury dibromide [PMID 27188386]; phenylmercury acetate [PMID 26272509, 27188386]; potassium chromate [PMID 22714537]; rotenone [PMID 29955902]; sunitinib [PMID 31533062].
KLHL4 is affected by testosterone undecanoate [PMID 19074003]; trichostatin A [PMID 24935251]; triclosan [PMID 30510588]; valproic acid [PMID 23179753, 24383497, 24935251, 25979313, 26272509, 27188386 and 1 more].